4-ammoniobutanal (Homo sapiens): relations recorded in Recon X
The pairs below are inferred automatically from reactions and complexes. Any citations are for those, not for the pair itself.

4-ammoniobutanal is produced from 1,4-butanediammonium [PMID 6403048, 9119395, 12072962, 15795708, 17006978]; 1-pyrrolinium [PMID 7040832, 10047787]; 4-Aminobutanoate [PMID 2925663, 4817964, 8155713, 8269919, 8645224, 8786138 and 3 more]; spermidine(3+) [PMID 10657958].
4-ammoniobutanal is used to produce 1,4-butanediammonium [PMID 6403048, 12072962, 15795708, 17006978]; 1-pyrrolinium [PMID 7040832, 10047787]; 4-Aminobutanoate [PMID 2925663, 4817964, 8155713, 8269919, 8645224, 8786138 and 3 more].
4-ammoniobutanal reacts with ammonium [PMID 6403048, 12072962, 15795708, 17006978]; hydrogen peroxide [PMID 6403048, 12072962, 15795708, 17006978].